Organism: Homo sapiens
Category: Drug Action

Compounds and other labels in the diagram
Cladribine

Pathway: Cladribine Drug Metabolism Action Pathway (PW144371)